Curated chemical-gene interactions, Comparative Toxicogenomics Database
Organism: Aves

Interactions in context:
- the compound inhibits the reaction [Triiodothyronine binds to and results in increased activity of THRA protein] (PMID 17532181)

Compound: Pentachlorophenol (MeSH D010416)
